Regulator: IL20
Type: protein
Organism: Homo sapiens
Identifier: Q9NYY1
Protein name: Interleukin-20

Targets:
1. IL20 up-regulates IL20RB by binding. PMID 11163236
2. IL20 up-regulates IL22RA1 by binding. PMID 11163236